Graded Nodal/Activin Signaling Titrates Conversion of Quantitative Phospho-Smad2 Levels into Qualitative Embryonic Stem Cell Fate Decisions
Graded Nodal/Activin Signaling Titrates Conversion of Quantitative Phospho-Smad2 Levels into Qualitative Embryonic Stem Cell Fate Decisions. Kian Leong Lee, et al. PLoS Genet. 2011 Jun;7(6):e1002130. PMC3121749, F8

Schema of the components and signal transduction of the Nodal/Activin pathway starting with different concentrations of ligands external to the ES cell lipid bilayer membrane and terminating with the pSmad2 transcriptional complex regulating Oct4 and different subsets of target genes in the nucleus. Red arrows show the signal transduction circuit, black arrows show transcription and translation of pSmad2 target genes while green inhibitory lines indicate negative feedback. Protein names in red are targets identified in the microarray analysis and/or pSmad2 ChIP-Seq. Color gradients from red to green denote components exhibiting a dose-dependent response from high (+) to low (–) activity. Plots represent the graded, high and low signaling dominant models of pSmad2 binding during differential signaling with the vertical axis showing the level of binding against the horizontal axis with increasing signaling levels from left to right. Different cell fate decisions and the events triggering them are indicated by lines and arrows in red to green color gradients.

Automatic matches of the figure's words to Homo sapiens gene names (unchecked): LEFTY1, LEFTY2, NODAL, CER1, CRIPTO, SMAD2, SMAD3, SMAD6, SMAD7, SMAD4, SKI, JUN, FOS
